MNXR103209: D proline transport via diffusion extracellular to periplasm

Reaction: D-proline [side 1] = D-proline [side 2]
Mass and charge balanced. Transport between compartments.

The same reaction in each source database:
- BiGG DPROtex (D proline transport via diffusion extracellular to periplasm): D-Proline [periplasm] = D-Proline [extracellular]
- BiGG EX_pro__D_e (D-Proline exchange): D-Proline [model boundary] = D-Proline [extracellular]
- BiGG PRO_Dtde (D-proline transport, extracellular): D-Proline [extracellular] = D-Proline [cytosol]
- VMH PRO_Dtde: D-proline [cytosol] => D-proline [extracellular]
